Ommochrome biosynthesis in Drosophila grimshawi (Hawaiian fruit fly) (Idiomyia grimshawi)

Class: Pigment biosynthesis

Member: Tryptophan 2,3-dioxygenase, gene v, UniProt B4JKK1, EC 1.13.11.11
  L-tryptophan + O2 = N-formyl-L-kynurenine [RHEA:24536]
  Cofactors: heme
  Evidence for the pathway: by sequence model
